Pathway figure: Figure illustrating five pathways putatively causing pathological remodelling in ACM: 1) Deficits in EB-1 ID protein trafficking provoke disturbance of the ID morphology
Paper: Potential new mechanisms of pro-arrhythmia in arrhythmogenic cardiomyopathy: focus on calcium sensitive pathways. C. J. M. van Opbergen, et al. Neth Heart J. 2017 Mar;25(3):157-169. PMC5313453, F2
Possible Homo sapiens genes, matched automatically to the figure's text: PLN, GSK3B, CTNNB1
Possible Mus musculus genes, matched automatically to the figure's text: Pln, Gsk3b, Ctnnb1

Caption: Figure illustrating five pathways putatively causing pathological remodelling in ACM: 1) Deficits in EB-1 ID protein trafficking provoke disturbance of the ID morphology. 2) Pathological activation of the hippo pathway and suppression of Wnt/β-catenin signalling, caused by molecular remodelling of ID proteins, Plakoglobin nuclear translocation and GSK3β-ID anchoring, recapitulates the ARVC phenotype. 3) Remodelling of ID proteins by Ca2+-activated CaMKII. 4) Possible direct effect of increased intracellular Ca2+ concentrations on the ID structure. 5) Intracellular accumulation and degradation of misfolded PLN proteins in PLN-R14Del mutation carriers. GSK3β glycogen synthase kinase 3 beta
